Organism: Homo sapiens

Components:
1. SMC1B (Structural maintenance of chromosomes protein 1B, UniProt Q8NDV3)
2. RAD21L1 (Double-strand-break repair protein rad21-like protein 1, UniProt Q9H4I0)
3. STAG3 (Cohesin subunit SA-3, UniProt Q9UJ98)
4. SMC3 (Structural maintenance of chromosomes protein 3, UniProt Q9UQE7)

Evidence: biological system reconstruction evidence based on paralogy evidence used in manual assertion (ECO:0005546)
References: PMID 30479058, PMID 32409525, PMID 24797474

Complex: Nuclear meiotic cohesin complex, RAD21L1 variant
Complex Portal accession: CPX-7441
Also called: Cohesin complex

Required for sister chromatid cohesion during meiotic cell division, which enables cells to attach sister kinetochores to microtubules with opposing polarity (bi-orientation) and subsequently resists the tendency of these microtubules to pull chromatids toward opposite spindle poles. STAG3 is only expressed in germ cells and certain cancer types.

Properties: Before the commencement of replication, the cohesin complex is loaded onto DNA. The arms of the SMC1/3 molecules embrace the DNA, thereby forming a ring of approx. 40 nm diameter. The homologous ATPases SMC1 and SMC3 heterodimerize through their hinge domains with their head domains locked together by RAD21L1. Cohesion might be generated as the replication fork passes through the ring, entrapping both sister chromatids inside. At the metaphase to anaphase transition, RAD21L1 is cleaved by separase, thereby opening the lock of the SMC1/3 head domains. The ring opens and sister chromatids can be pulled to opposite spindle poles. RAD21L1 is required to efficiently recruit meiotic axis proteins and evenly distribute these along the meiotic chromosomes. STAGs bind RAD21 and provide docking sites for other regulators.

Gene Ontology: chromatin binding (GO:0003682); establishment of meiotic sister chromatid cohesion (GO:0034089); nucleus (GO:0005634); meiotic cohesin complex (GO:0030893)